A drug group

## Class
Antineoplastic
DG03138  CDK inhibitor

Name of this drug group: Alvocidib
KEGG drug group DG02041

## Members
D09868  Alvocidib (USAN/INN)
D02880  Alvocidib hydrochloride (USAN)
